Organism: Homo sapiens

Receptors in cell-cell communication lists:
1. NR3C1 (Glucocorticoid receptor): listed by MetaLinksDB; metabolite binding; score 885; score 970; metabolite activation

Ligand: Ciclesonide